Reaction: (2E,6E)-farnesal (MNXM1368735) = (2E,6E)-farnesol (MNXM727075)
Not balanced or not checked.
Compounds:
- (2E,6E)-farnesal (MNXM1368735; chebi:15894), C15H24O, charge 0, SMILES CC(C)=CCC/C(C)=C/CC/C(C)=C/C=O
- (2E,6E)-farnesol (MNXM727075; chebi:16619), C15H26O, charge 0, SMILES CC(C)=CCC/C(C)=C/CC/C(C)=C/CO

The same reaction in each source database:
- KEGG: 2-trans,6-trans-Farnesal <=> (2E,6E)-Farnesol
- ModelSEED: 2 H+ + 2-trans,6-trans-Farnesal = 2-trans,6-trans-Farnesol

Names: farnesal reductase; R09848

Source identifiers: KEGG R09848, ModelSEED rxn16689
MetaNetX MNXR113249
